Organism: Homo sapiens
Source: UniProt family, family

Members (2):
- ANTKMT, ATPSCKMT

Category: ANT/ATPSC lysine N-methyltransferase